Lanosterol
KEGG compound C01724
Also called: 4,4',14alpha-Trimethyl-5alpha-cholesta-8,24-dien-3beta-ol

[Properties]
- Formula: C30H50O
- Exact mass: 426.3862
- Mol weight: 426.72

[Reactions]
- (S)-2,3-Epoxysqualene <=> Lanosterol (R03199, EC 5.4.99.7)
- Lanosterol + NADPH + H+ <=> 24,25-Dihydrolanosterol + NADP+ (R03689, EC 1.3.1.72)
- Lanosterol + 3 [Reduced NADPH---hemoprotein reductase] + 3 Oxygen <=> 4,4-Dimethyl-5alpha-cholesta-8,14,24-trien-3beta-ol + Formate + 3 [Oxidized NADPH---hemoprotein reductase] + 4 H2O (R05640, EC 1.14.14.154)
- Lanosterol + 6 Reduced ferredoxin + 6 H+ + 3 Oxygen <=> 4,4-Dimethyl-5alpha-cholesta-8,14,24-trien-3beta-ol + Formate + 6 Oxidized ferredoxin + 4 H2O (R12323, EC 1.14.15.36)

[Pathways]
- Steroid biosynthesis (map00100)
- Metabolic pathways (map01100)
- Biosynthesis of secondary metabolites (map01110)

[Modules]
- Cholesterol biosynthesis, FPP => cholesterol (M00101)
- Ergocalciferol biosynthesis, FPP => ergosterol/ergocalciferol (M00102)

[Classification]
- Lipids > ST  Sterol lipids > ST01 Sterols > ST0101 Cholesterol and derivatives

[Cross-references]
- CAS: 79-63-0
- PubChem: 4861
- LIPIDMAPS: LMST01010017
- KNApSAcK: C00003657
- PDB-CCD: LAN[PDBj]
- NIKKAJI: J4.237D
